Nrf2 signaling pathway
Recent Advances of Curcumin in the Prevention and Treatment of Renal Fibrosis. Xuejiao Sun, et al. Biomed Res Int. 2017;2017:2418671. PMC5435901, F2

Nrf2 signaling pathway. Nrf2, as a transcription factor, resides within cytoplasm binding to the actin-associated Keap1 protein and is normally degraded. Upon oxidation stress, the association will be disrupted, resulting in the translocation of Nrf2 to nuclei and then increased expression of cytoprotective enzymes (HO-1, SOD, etc.).
